Reaction: NAD+ + GDP-D-rhamnose <-> NADH + H+ + GDP-4-dehydro-D-rhamnose (SABIO-RK)